VPS15, Vps15p (Saccharomyces cerevisiae S288c)
==============================================

Lipid-related gene in the LIPID MAPS Proteome Database (LMP007371). Gene ID 852394. UniProt P22219.

Synonyms: GRD8; VAC4; VPL19; VPS40; VPT15
EC Number: 2.7.11.1
Catalytic Activity: ATP + a protein = ADP + a phosphoprotein.
Function: Serine/threonine-protein kinase required for cytoplasm to vacuole transport (Cvt) and autophagy as a part of the autophagy-specific VPS34 PI3-kinase complex I. This complex is essential to recruit the ATG8-phosphatidylinositol conjugate and the ATG12-ATG5 conjugate to the pre-autophagosomal structure. Is also involved in endosome-to-Golgi retrograde transport as part of the VPS34 PI3-kinase complex II. This second complex is required for the endosome-to-Golgi retrieval of PEP1 and KEX2, and the recruitment of VPS5 and VPS7, two components of the retromer complex, to endosomal membranes (probably through the synthesis of a specific pool of phosphatidylinositol 3-phosphate recruiting the retromer to the endosomes). By regulating VPS34 kinase activity, VPS15 appears to be essential for the efficient delivery of soluble hydrolases to the yeast vacuole. {ECO:0000269 PubMed:11157979, ECO:0000269 PubMed:12244127, ECO:0000269 PubMed:1756716, ECO:0000269 PubMed:1988155, ECO:0000269 PubMed:3062374, ECO:0000269 PubMed:7989323, ECO:0000269 PubMed:8387919, ECO:0000269 PubMed:8509446, ECO:0000269 PubMed:8649377}.
Ptm: Autophosphorylated.
Similarity: Belongs to the protein kinase superfamily. Ser/Thr protein kinase family
Similarity: Belongs to the protein kinase superfamily. Ser/Thr protein kinase family. {ECO:0000255 PROSITE-ProRule:PRU00159}.
Similarity: Contains 1 protein kinase domain
Similarity: Contains 1 protein kinase domain. {ECO:0000255 PROSITE-ProRule:PRU00159}.
Similarity: Contains 4 HEAT repeats. {ECO:0000255 PROSITE- ProRule:PRU00103}.
Similarity: Contains 6 WD repeats. {ECO:0000255 PROSITE- ProRule:PRU00221}.
Subcellular Location: Golgi apparatus, trans-Golgi network membrane; Lipid-anchor. Endosome membrane; Lipid-anchor.
Subunit: Component of the autophagy-specific VPS34 PI3-kinase complex I composed of VPS15, VPS30, VPS34, ATG14 and ATG38; and of the VPS34 PI3-kinase complex II composed of VPS15, VPS30, VPS34 and VPS38
Subunit: Component of the autophagy-specific VPS34 PI3-kinase complex I composed of VPS15, VPS30, VPS34, ATG14 and ATG38; and of the VPS34 PI3-kinase complex II composed of VPS15, VPS30, VPS34 and VPS38. {ECO:0000269 PubMed:24165940}.
KEGG pathways: Regulation of autophagy
Reactome pathways: Metabolism; Metabolism of lipids and lipoproteins; Phospholipid metabolism; PI Metabolism; Synthesis of PIPs at the early endosome membrane; Synthesis of PIPs at the Golgi membrane; Synthesis of PIPs at the late endosome membrane
GO function: ATP binding (IEA); protein serine/threonine kinase activity (IDA); ubiquitin binding (IDA)
GO process: inositol lipid-mediated signaling (IMP); late endosome to vacuole transport (IMP); macroautophagy (IMP); peroxisome degradation (IMP); positive regulation of transcription elongation from RNA polymerase II promoter (IMP); protein phosphorylation (IDA); protein retention in Golgi apparatus (IMP); protein targeting to vacuole (IMP); vacuole inheritance (IMP)
GO component: endosome (IEA); Golgi apparatus (IEA); nucleus-vacuole junction (IDA); phosphatidylinositol 3-kinase complex, class III, type I (IDA); phosphatidylinositol 3-kinase complex, class III, type II (IDA)
Domains: Armadillo-like helical; Armadillo-type fold; HEAT, type 2; Protein kinase domain; Protein kinase-like domain; Serine/threonine-protein kinase, active site; WD40-repeat-containing domain; WD40/YVTN repeat-like-containing domain; WD40_repeat